# 6alpha,17-Dimethyl-5alpha-androstane-3beta,17beta-diol
KEGG compound C14878

## Properties
Formula: C21H36O2
Exact mass: 320.2715
Mol weight: 320.5093

## Cross-references
PubChem: 17395876
ChEBI: 79405
NIKKAJI: J2.789.666I
